Type: chemical
Organism: Homo sapiens

Targets:
[this chemical] down-regulates ACVR1B by chemical inhibition. Other
[this chemical] down-regulates ACVR1C by chemical inhibition. Other
[this chemical] down-regulates TGFBR1 by chemical inhibition. Other, PMID 14978253

Regulator: SB 505124
Identifier: CHEBI:100922